Regulon: PdxW regulon
Species: Vibrio harveyi ATCC BAA-1116
Database: RegPrecise 3
Biological process: Pyridoxine/pyridoxal homeostasis
Effector: Pyridoxal-5-phosphate
Regulator family: GntR/MocR
Regulator locus tag: VIBHAR_05334
Regulog: PdxW - Vibrionales
Regulator type: Transcription factor
Size: 1 genes in 1 operons
Method: comparative genomics reconstruction; positions are relative to the first gene's start codon

Regulated operons:
Operon pdxO
  Site: AACTGGATCCAT-(11)-AACTGGCTCTCT-(2)-AAGCTACCAGTT at -114 (score 15.8)
  pdxO (VIBHAR_05333): Pyridoxamine 5'-phosphate oxidase-related, FMN-binding
